N-tetracosanoyl-(4R)-hydroxysphinganine + H2O = tetracosanoate + (4R)-hydroxysphinganine
Rhea reaction RHEA:33847

Left side:
- N-tetracosanoyl-(4R)-hydroxysphinganine [N-tetracosanoylphytosphingosine]: CHEBI:52979; formula C42H85NO4, charge 0; SMILES CCCCCCCCCCCCCCCCCCCCCCCC(=O)N[C@@H](CO)[C@H](O)[C@H](O)CCCCCCCCCCCCCC
- H2O [water]: CHEBI:15377; formula H2O, charge 0; SMILES O
Right side:
- tetracosanoate: CHEBI:31014; formula C24H47O2, charge -1; SMILES CCCCCCCCCCCCCCCCCCCCCCCC(=O)[O-]
- (4R)-hydroxysphinganine [phytosphingosine(1+)]: CHEBI:64124; formula C18H40NO3, charge 1; SMILES CCCCCCCCCCCCCC[C@@H](O)[C@@H](O)[C@@H]([NH3+])CO
Reaction SMILES (left to right): CCCCCCCCCCCCCCCCCCCCCCCC(=O)N[C@@H](CO)[C@H](O)[C@H](O)CCCCCCCCCCCCCC.[H]O[H]>>CCCCCCCCCCCCCCCCCCCCCCCC(=O)[O-].CCCCCCCCCCCCCC[C@@H](O)[C@@H](O)[C@@H]([NH3+])CO
Status: approved, chemically balanced.
Specific form of: an N-acyl-(4R)-4-hydroxysphinganine + H2O = (4R)-hydroxysphinganine + a fatty acid (RHEA:33555)

Literature: PMID:10702247
